Organism: Bartonella bacilliformis (strain ATCC 35685 / KC583 / Herrer 020/F12,63)

Member: Bifunctional protein GlmU, gene glmU (BARBAKC583_0754), UniProt A1USU8, EC 2.7.7.23, 2.3.1.157
  alpha-D-glucosamine 1-phosphate + acetyl-CoA = N-acetyl-alpha-D-glucosamine 1-phosphate + CoA + H(+) [RHEA:13725]
  N-acetyl-alpha-D-glucosamine 1-phosphate + UTP + H(+) = UDP-N-acetyl-alpha-D-glucosamine + diphosphate [RHEA:13509]
  Cofactors: Mg(2+)
  Location: Cytoplasm
  Function: Catalyzes the last two sequential reactions in the de novo biosynthetic pathway for UDP-N-acetylglucosamine (UDP-GlcNAc). The C-terminal domain catalyzes the transfer of acetyl group from acetyl coenzyme A to glucosamine-1-phosphate (GlcN-1-P) to produce N-acetylglucosamine-1-phosphate (GlcNAc-1-P), which is converted into UDP-GlcNAc by the transfer of uridine 5-monophosphate (from uridine 5-triphosphate), a reaction catalyzed by the N-terminal domain.
  Evidence for the pathway: by sequence model

Pathway: LPS lipid A biosynthesis (bacterial outer membrane biogenesis) in Bartonella bacilliformis (strain ATCC 35685 / KC583 / Herrer 020/F12,63).
